Kinetic measurements of one enzymatic reaction
Homo sapiens: aldehyde dehydrogenase [NAD(P)+] (EC 1.2.1.5).
  forward direction; rate law Michaelis-Menten; pH 8.1, 37 °C; Km(Pyridine-4-aldehyde) 9.1e-05 M, Vmax/Km(Pyridine-4-aldehyde) 1.633 l g^-1 s^-1, Vmax 0.0001481 mol s^-1 g^-1, concentration(Pyridine-4-aldehyde) 2e-05 to 0.004 M, concentration(NADP+) 0.004 M
  forward direction; rate law Michaelis-Menten; pH 8.1, 37 °C; Vmax/Km(Pyridine-4-aldehyde) 4.3 l g^-1 s^-1, Vmax 0.000817 mol s^-1 g^-1, concentration(NADP+) 0.004 M, concentration(Pyridine-4-aldehyde) 2e-05 to 0.004 M, Km(Pyridine-4-aldehyde) 0.00019 M

Reaction: H2O + NADP+ + Pyridine-4-aldehyde <-> H+ + NADPH + Isonicotinic acid (SABIO-RK)
MetaNetX Reaction: MNXR129516